Selective Serotonin Reuptake Inhibitors
Rattus norvegicus, Comparative Toxicogenomics Database, MeSH D017367

Interactions in context:
- [Sertraline results in decreased expression of SLC6A4 protein] which results in decreased metabolism of Selective Serotonin Reuptake Inhibitors (PMID 12151556)

Effects on cell and tissue processes:
- Selective Serotonin Reuptake Inhibitors inhibits the reaction [9-methoxy-N(2)-methylellipticinium results in increased positive regulation of cell death], in Brain (PMID 9215992)
